Organism: Mus musculus
Source: iPTMnet
Note: the organism is that of the substrates

Substrates (phosphorylation sites) (3):
- Dnm1l (dynamin 1-like): S643 (SIGNOR); PMID 31063459
- Ppp1r12a (protein phosphatase 1, regulatory subunit 12A): T852 (SIGNOR); PMID 10601309
- Rdx (radixin): T564 (SIGNOR); PMID 9456324

Enzyme: Rock1
